Pathway figure: Molecular Mechanisms of Resistance to Immunotherapy and Antiangiogenic Treatments in Clear Cell Renal Cell Carcinoma
Paper: Molecular Mechanisms of Resistance to Immunotherapy and Antiangiogenic Treatments in Clear Cell Renal Cell Carcinoma. Pablo Álvarez Ballesteros, et al. Cancers (Basel). 2021 Dec;13(23):5981. PMC8656474, F2
Possible Homo sapiens genes, matched automatically to the figure's text: IFNG, CTNNB1, TAM, LAG3, APC, CD80, CTLA4, IRF1

Caption: Among the key mechanisms described we can mainly distinguish tumor-intrinsic factors and factors associated to tumor microenvironment (TME). In the first subgroup it is important to outline the alterations of antitumor immune response pathways (e.g., aberrant expression of tumor antigens), variations in the antigen presentation pathways (e.g., β2-microglobulin mutations leading to loss of MHC) or defective signaling pathways (e.g., IFNγ-STAT-IRF1 signaling pathway); What is more, these intrinsic factors promote the formation of an immunosuppressive microenvironment through the mutations of functional genes such as Wnt/β-catenin, MAPK, or PI3K-AKT-mTOR pathways and the modifications of the metabolism of TME (e.g., hypoxic conditions); The second subgroup (factors associated to TME) includes the presence of immunosuppressive cells (e.g., MDSCs or TAM) as well as the activation of coinhibitory receptors (e.g., TIM-3, LAG-3).
